Cadmium
Carassius auratus, Comparative Toxicogenomics Database, MeSH D002104

Cadmium results in decreased expression of mRNA:
- ESR2A, IGF1 (PMID 15316864)
- GPX1 (PMID 17369103)

Cadmium results in decreased activity of protein:
- ACP5 (PMID 15316864)

Cadmium results in increased activity of protein:
- CAT (PMID 15792630)
